iEcolC_1368: Phenylalanine Metabolism
Organism: Escherichia coli ATCC 8739
1 reaction and 5 genes.

- Hydrogen + O2 + Phenylacetyl-CoA -> 1,2-Dihydroxy-1,2-dihydrophenylacetyl-CoA in the cytosol. Phenylacetyl-CoA oxygenase/reductase, encoded by EcolC_2265 and EcolC_2263 and EcolC_2266 and EcolC_2264 and EcolC_2267. MetaNetX MNXR102613.

Genes: EcolC_2265, EcolC_2263, EcolC_2266, EcolC_2264, EcolC_2267